Organism: Homo sapiens
Category: Metabolite Pathway / Drug Action

Compounds and other labels in the diagram:
Cefmetazole

Pathway: Cefmetazole Drug Metabolism Action Pathway (SMP0142734, PW144402)